# BOS complex subunit NCLN
KEGG ortholog K26499
Symbol: NCLN

## Functional classification
KEGG Orthology (KO) > Brite Hierarchies > Protein families: metabolism > Peptidases and inhibitors
KEGG Orthology (KO) > Brite Hierarchies > Protein families: genetic information processing > Membrane trafficking
Peptidases and inhibitors > Metallo peptidases > Family M28: aminopeptidase Y family
Membrane trafficking > Endoplasmic reticulum (ER) - Golgi transport > Others > Multi-pass translocon (MPT) complex

## Genes in model organisms
Homo sapiens (human): NCLN
Mus musculus (house mouse): Ncln
Drosophila melanogaster (fruit fly): CG4972
Caenorhabditis elegans (nematode): nra-2
Arabidopsis thaliana (thale cress): AT3G44330
Rattus norvegicus (rat): Ncln
Danio rerio (zebrafish): ncln, zgc:109965
Oryza sativa japonica (Japanese rice): 4344424

## Cross-references
TC: 8.A.144.1

## References
McGilvray PT et al. An ER translocon for multi-pass membrane protein biogenesis. Elife 9:56889 (2020) PMID:32820719
